Benign recurrent intrahepatic cholestasis
KEGG disease H02192
Category: Digestive system disease

Benign recurrent intrahepatic cholestasis (BRIC) is a rare autosomal recessive inherited disorder characterized by intermittent episodes of severe cholestatic jaundice. It is caused by mutations in the ATP8B1 and ABCB11 genes, which are the same as in progressive familial intrahepatic cholestasis 1 and 2 (PFIC1 and PFIC2), and probably in at least one other as yet unidentified gene. While PFIC starts in infancy or early childhood and often leads to liver cirrhosis, BRIC typically appears before the second decade of life and has a more benign recurrent pattern. Occasionally BRIC will progress to the more severe and permanent form of PFIC.

Genes
* (BRIC1) ATP8B1 (ATPase phospholipid transporting 8B1)
* (BRIC2) ABCB11 (ATP binding cassette subfamily B member 11)

Pathways
* Bile secretion (hsa04976)
* Cholesterol metabolism (hsa04979)

Classification
* Human diseases in ICD-11 classification > 05 Endocrine, nutritional or metabolic diseases > Metabolic disorders > Inborn errors of metabolism > 5C58  Inborn errors of porphyrin or heme metabolism

Cross-references
* ICD-11: 5C58.04
* MeSH: D002780
* OMIM: 243300 605479 9500542 15300568

References
* Sticova E et al. New Insights in Genetic Cholestasis: From Molecular Mechanisms to Clinical Implications. Can J Gastroenterol Hepatol 2018:2313675 (2018) doi:10.1155/2018/2313675
* Folvik G et al. Benign recurrent intrahepatic cholestasis: review and long-term follow-up of five cases. Scand J Gastroenterol 47:482-8 (2012) doi:10.3109/00365521.2011.650191
* van der Woerd WL et al. Familial cholestasis: progressive familial intrahepatic cholestasis, benign recurrent intrahepatic cholestasis and intrahepatic cholestasis of pregnancy. Best Pract Res Clin Gastroenterol 24:541-53 (2010) doi:10.1016/j.bpg.2010.07.010
* Bull LN et al. A gene encoding a P-type ATPase mutated in two forms of hereditary cholestasis. Nat Genet 18:219-24 (1998) PMID:9500542
* van Mil SW et al. Benign recurrent intrahepatic cholestasis type 2 is caused by mutations in ABCB11. Gastroenterology 127:379-84 (2004) doi:10.1053/j.gastro.2004.04.065
